Organism: Listeria monocytogenes serotype 4a (strain HCC23)

Sub-pathway: isopentenyl diphosphate from 1-deoxy-D-xylulose 5-phosphate
Step 1 of 6: 1-deoxy-D-xylulose 5-phosphate reductoisomerase, gene dxr (LMHCC_1253), UniProt B8DG10, EC 1.1.1.267
  1-deoxy-D-xylulose 5-phosphate + NADPH + H(+) => 2-C-methyl-D-erythritol 4-phosphate + NADP(+) [RHEA:13717]
  Cofactors: Mg(2+), Mn(2+)
  Evidence for the pathway: by sequence model
Step 3 of 6: 4-diphosphocytidyl-2-C-methyl-D-erythritol kinase, gene ispE (LMHCC_2453), UniProt B8DGN5, EC 2.7.1.148
  4-CDP-2-C-methyl-D-erythritol + ATP = 4-CDP-2-C-methyl-D-erythritol 2-phosphate + ADP + H(+) [RHEA:18437]
  Function: Catalyzes the phosphorylation of the position 2 hydroxy group of 4-diphosphocytidyl-2C-methyl-D-erythritol.
  Evidence for the pathway: by sequence model
Step 4 of 6: 2-C-methyl-D-erythritol 2,4-cyclodiphosphate synthase, gene ispF (LMHCC_2404), UniProt B8DF19, EC 4.6.1.12
  4-CDP-2-C-methyl-D-erythritol 2-phosphate = 2-C-methyl-D-erythritol 2,4-cyclic diphosphate + CMP [RHEA:23864]
  Cofactors: a divalent metal cation
  Evidence for the pathway: by sequence model

Pathway: isopentenyl diphosphate biosynthesis via DXP pathway (isoprenoid biosynthesis) in Listeria monocytogenes serotype 4a (strain HCC23).
